Organism: Verminephrobacter eiseniae (strain EF01-2)

Member: Elongation factor P, gene efp (Veis_3233), UniProt A1WMV6
  Location: Cytoplasm
  Function: Involved in peptide bond synthesis. Stimulates efficient translation and peptide-bond synthesis on native or reconstituted 70S ribosomes in vitro. Probably functions indirectly by altering the affinity of the ribosome for aminoacyl-tRNA, thus increasing their reactivity as acceptors for peptidyl transferase.
  Evidence for the pathway: by sequence model

Pathway: polypeptide chain elongation (protein biosynthesis) in Verminephrobacter eiseniae (strain EF01-2).
